Cyclosporine
Chlorocebus aethiops, Comparative Toxicogenomics Database, MeSH D016572

Effects on cell and tissue processes:
- Cyclosporine results in decreased glycosphingolipid biosynthetic process, in Vero Cells (PMID 14662772)
- [Cyclosporine results in decreased glycosphingolipid biosynthetic process] which results in decreased abundance of globotriaosylceramide, in Vero Cells (PMID 14662772)
- [Cyclosporine results in decreased glycosphingolipid biosynthetic process] which results in decreased abundance of Glucosylceramides, in Vero Cells (PMID 14662772)
- [Cyclosporine results in decreased glycosphingolipid biosynthetic process] which results in decreased abundance of Lactosylceramides, in Vero Cells (PMID 14662772)
- Cyclosporine inhibits the reaction [Shiga Toxin 1 results in increased positive regulation of cell death], in Vero Cells (PMID 14662772)
